Erythrocyte aggregation enabled by smarca5 Drer
GO-CAM causal activity model. Organism: Danio rerio.
Gene products: smarca5

Activities:
1. activity of smarca5 [mutant phenotype: PMID 34698638]
   is causally upstream of or within erythrocyte aggregation [mutant phenotype: PMID 34698638]